Possible Homo sapiens genes, matched automatically to the figure's text: ICAM1, CXCL8, IL1B

Caption: Migration of opioid-containing immune cells and opioid release within inflamed tissue. Adhesion molecules interact with their respective ligands to facilitate endothelial transmigration of immune cells. In response to stress or releasing agents (e.g., CRF, IL-1, CXCL8), the immune cells secrete opioid peptides. Opioid peptides or exogenous opioids bind to opioid receptors on primary afferent neurons, leading to analgesia. Direct adhesion between opioid-containing immune cells and peripheral sensory neurons (via ICAM-1 and/or NCAM) may be necessary to release opioid peptides within the effective range of peripheral opioid receptors. The immune cells, depleted of opioids, then migrate to regional lymph nodes. The arrows denote an increased expression within inflamed tissue of cell adhesion molecules, opioid receptors, endogenous opioid peptides, and receptors for ligands that trigger opioid release on the surface of immune cells (e.g., CXCR2, IL-1 receptors, CRF receptors). This all enhances the analgesic and anti-inflammatory activity of the peripheral opioid pathway in inflammatory conditions.
Paper: Targeting peripheral opioid receptors to promote analgesic and anti-inflammatory actions. Katerina S. Iwaszkiewicz, et al. Front Pharmacol. 2013;4:132. PMC3807052, F1
Pathway figure: Migration of opioid-containing immune cells and opioid release within inflamed tissue
